Pathway figure: Hypoxia signaling pathway in ARDS
Paper: Ferroptosis: a key driver and therapeutic target in the pathogenesis of acute respiratory distress syndrome. Mingjun Yao, et al. Front Immunol. 2025;16(NA). PMC12321553, F2
Automatic matches of the figure's words to Homo sapiens gene names (unchecked): STAT3, MTOR, SIRT1, SIRT6, TF

Caption: Hypoxia signaling pathway in ARDS. The complex hypoxia signaling cascade and its various impacts on cellular functions are depicted in this image. Oxygen levels fall in hypoxic environments, stabilizing HIF-α, which then dimerizes with HIF-β to bind HRE elements and control the expression of target genes. Numerous biological processes, including as cell division, survival, metabolism, angiogenesis, erythropoiesis, extracellular matrix remodeling, metastasis, and immune evasion, are impacted by this system. HIF-α is further stabilized by metabolic alterations such as increased lactate and succinate synthesis, which block PHDs and FIH. Angiogenesis and immune cell recruitment are encouraged by the upregulation of signaling molecules like VEGF, PDGF, and SDF-1. Hypoxia also affects stem cell maintenance, the epithelial-mesenchymal transition (EMT), and cell migration/invasion. Important regulators that interact with HIF-α to modify cellular responses are also highlighted in the picture, including PI3K, mTOR, AMPK, and NF-kB. This intricate network emphasizes how important hypoxia is in influencing the cellular microenvironment and triggering adaptive reactions in a range of healthy and pathological settings
